Glycolysis in Monascus purpureus (Red mold) (Monascus anka)

Class: Carbohydrate degradation

Sub-pathway: pyruvate from D-glyceraldehyde 3-phosphate
Step 1 of 5: Glyceraldehyde-3-phosphate dehydrogenase, gene GPD1, UniProt P53430, EC 1.2.1.12
  D-glyceraldehyde 3-phosphate + phosphate + NAD(+) = (2R)-3-phospho-glyceroyl phosphate + NADH + H(+) [RHEA:10300]
  Location: Cytoplasm
